Reaction: O2 + 2-Oxoglutarate + (Ser-Pro-Lys-Pro-Pro)5 <-> CO2 + Succinate + 4-Hydroxyprolyl-peptide (SABIO-RK)

Arabidopsis thaliana: procollagen-proline dioxygenase (EC 1.14.11.2), P4H1 (Q9ZW86). Source: Cloning and characterization of a low molecular weight prolyl 4-hydroxylase from Arabidopsis thaliana. Effective hydroxylation of proline-rich, collagen-like, and hypoxia-inducible transcription factor alpha-like peptides (PMID 11976332).
  O2 + (Ser-Pro-Lys-Pro-Pro)5 + 2-Oxoglutarate => 4-Hydroxyprolyl-peptide + Succinate + CO2; cofactor L-Ascorbate, Fe2+; recombinant; pH 7.8, 30 °C; concentration(Fe2+) 5e-05 M, Km((Ser-Pro-Lys-Pro-Pro)5) 2e-05 M, concentration(L-Ascorbate) 0.001 M, concentration(2-Oxoglutarate) 0.0001 M